Organism: Drosophila ezoana (Fruit fly)

Member: Glycerol-3-phosphate dehydrogenase [NAD(+)], cytoplasmic, gene Gpdh1, UniProt Q27567, EC 1.1.1.8
  sn-glycerol 3-phosphate + NAD(+) = dihydroxyacetone phosphate + NADH + H(+) [RHEA:11092]
  Location: Cytoplasm

Pathway: alpha-glycerophosphate cycle (phospholipid metabolism) in Drosophila ezoana (Fruit fly).
